Transport, chloroplast in Chlamydomonas reinhardtii
Subsystem of iRC1080, a genome-scale metabolic model of Chlamydomonas reinhardtii. It holds 119 reactions and 60 genes.

reaction | equation | compartment | EC | gene rule | PMID
CMPth: CMP transport via diffusion, chloroplast | CMP [cytosol] <=> CMP [chloroplast] | several | - | - | -
CO2th: CO2 chloroplast transport | CO2 [cytosol] => CO2 [chloroplast] | several | - | - | -
COAth: CoA transporter, chloroplast | CoA [cytosol] <=> CoA [chloroplast] | several | - | - | -
CTPth: CTP transport via diffusion, chloroplast | CTP [cytosol] <=> CTP [chloroplast] | several | - | - | -
CYSth: Cysteine transport, chloroplast | L-Cysteine [cytosol] <=> L-Cysteine [chloroplast] | several | - | - | -
DHAP_pi_thr: Dihydroxyacetone phosphate transport via triose-phosphate translocator (from chloroplast) | Dihydroxyacetone phosphate [cytosol] + Phosphate [chloroplast] <=> Dihydroxyacetone phosphate [chloroplast] + Phosphate [cytosol] | several | - | CRv4_Au5_s14_g5515_t1 or CRv4_Au5_s15_g5921_t1 or CRv4_Au5_s2_g8924_t1 or CRv4_Au5_s8_g14736_t1 or CRv4_Au5_s9_g15789_t1 | -
DMPPth: Dimethylallyl-diphosphate transport | Dimethylallyl diphosphate [chloroplast] <=> Dimethylallyl diphosphate [cytosol] | several | - | - | -
ETOHth: Ethanol transport to chloroplast (diffusion) | Ethanol [cytosol] <=> Ethanol [chloroplast] | several | - | - | -
F6P_pi_thi: Fructose-6-phosphate transport via hexose-phosphate translocator, chloroplast | Beta-D-Fructose 6-phosphate [chloroplast] + Phosphate [cytosol] => Beta-D-Fructose 6-phosphate [cytosol] + Phosphate [chloroplast] | several | - | - | -
F6PBth: Beta-fructose 6-phosphate transport, chloroplast | Beta-D-Fructose 6-phosphate [chloroplast] => Beta-D-Fructose 6-phosphate [cytosol] | several | - | - | -
FA160h: Fatty acid transport (16:0) | Hexadecanoate (n-C16:0) [chloroplast] <=> Hexadecanoate (n-C16:0) [cytosol] | several | - | - | -
FA1619Zh: Fatty acid transport (16:1(9Z)) | Hexadecenoate (n-C16:1) [chloroplast] <=> Hexadecenoate (n-C16:1) [cytosol] | several | - | - | -
FA180h: Fatty acid transport (18:0) | Octadecanoate (n-C18:0) [chloroplast] <=> Octadecanoate (n-C18:0) [cytosol] | several | - | - | -
FA18111Zh: Fatty acid transport (18:1(11Z)) | Octadecenoate (n-C18:1) [chloroplast] <=> Octadecenoate (n-C18:1) [cytosol] | several | - | - | -
FA1819Zh: Fatty acid transport (18:1(9Z)) | Octadecenoate (18:1(9Z)) [chloroplast] <=> Octadecenoate (18:1(9Z)) [cytosol] | several | - | - | -
FADH2th: FADH2 transport, chloroplast | FADH2 [cytosol] <=> FADH2 [chloroplast] | several | - | - | -
FADth: FAD transport by free diffusion, chloroplast | FAD [cytosol] <=> FAD [chloroplast] | several | - | - | -
FE2th: Ferrous iron transport, chloroplast | Fe2+ [cytosol] => Fe2+ [chloroplast] | several | - | (CRv4_Au5_s7_g14534_t1 and CRv4_Au5_s7_g14533_t1) or (CRv4_Au5_s23_g9861_t1 and CRv4_Au5_s12_g3671_t1) | -
FE3abch: Ferric iron transport (ABC-type), chloroplast | ATP [cytosol] + Iron (Fe3+) [cytosol] + H2O [cytosol] => ADP [cytosol] + Iron (Fe3+) [chloroplast] + H+ [cytosol] + Phosphate [cytosol] | several | 3.6.3.30 | CRv4_Au5_s6_g13383_t1 | -
FORthi: Formate transport out via proton symport, chloroplast | Formate [chloroplast] + H+ [chloroplast] => Formate [cytosol] + H+ [cytosol] | several | - | CRv4_Au5_s12_g3889_t1 or CRv4_Au5_s6_g13574_t1 or CRv4_Au5_s9_g15694_t1 | -
1ACPCth: 1-Aminocyclopropane-1-carboxylate transport, chloroplast | 1-Aminocyclopropane-1-carboxylate [cytosol] <=> 1-Aminocyclopropane-1-carboxylate [chloroplast] | several | - | - | -
23DHMBth: 2,3-Dihydroxy-3-methylbutanoate transport, chloroplast | (R)-2,3-Dihydroxy-3-methylbutanoate [cytosol] <=> (R)-2,3-Dihydroxy-3-methylbutanoate [chloroplast] | several | - | - | -
FRDPth: Farnesyl pyrophosphate transport | Farnesyl diphosphate [chloroplast] <=> Farnesyl diphosphate [cytosol] | several | - | - | -
23DHMPth: 2,3-Dihydroxy-3-methylpentanoate transport, chloroplast | (R)-2,3-Dihydroxy-3-methylpentanoate [cytosol] <=> (R)-2,3-Dihydroxy-3-methylpentanoate [chloroplast] | several | - | - | -
G1P_pi_th: Glucose 1-phosphate:pi antiporter, chloroplast | D-Glucose 1-phosphate [cytosol] + Phosphate [chloroplast] <=> D-Glucose 1-phosphate [chloroplast] + Phosphate [cytosol] | several | - | CRv4_Au5_s14_g5515_t1 or CRv4_Au5_s15_g5921_t1 or CRv4_Au5_s2_g8924_t1 or CRv4_Au5_s8_g14736_t1 or CRv4_Au5_s9_g15789_t1 | -
2PGLYCth: 2-Phosphoglycolate transport via passive diffusion, chloroplast | 2-Phosphoglycolate [chloroplast] <=> 2-Phosphoglycolate [cytosol] | several | - | - | -
2PGth: Glycerate transport, chloroplast | D-Glycerate 2-phosphate [cytosol] <=> D-Glycerate 2-phosphate [chloroplast] | several | - | - | -
3C3HMPth: 3-Carboxy-3-hydroxy-4-methylpentanoate transport, chloroplast | 3-Carboxy-3-hydroxy-4-methylpentanoate [cytosol] <=> 3-Carboxy-3-hydroxy-4-methylpentanoate [chloroplast] | several | - | - | -
G3P_pi_thr: Glyceraldehyde 3-phosphate transport via triose-phosphate translocator (from chloroplast) | Glyceraldehyde 3-phosphate [cytosol] + Phosphate [chloroplast] <=> Glyceraldehyde 3-phosphate [chloroplast] + Phosphate [cytosol] | several | - | CRv4_Au5_s14_g5515_t1 or CRv4_Au5_s15_g5921_t1 or CRv4_Au5_s2_g8924_t1 or CRv4_Au5_s8_g14736_t1 or CRv4_Au5_s9_g15789_t1 | -
3MOBth: 3-Methyl-2-oxobutanoate transport, chloroplast | 3-Methyl-2-oxobutanoate [cytosol] <=> 3-Methyl-2-oxobutanoate [chloroplast] | several | - | - | -
G6PA_pi_th: Alpha-glucose 6-phosphate:pi antiporter, chloroplast | Alpha-D-glucose 6 phosphate [cytosol] + Phosphate [chloroplast] <=> Alpha-D-glucose 6 phosphate [chloroplast] + Phosphate [cytosol] | several | - | CRv4_Au5_s14_g5515_t1 or CRv4_Au5_s15_g5921_t1 or CRv4_Au5_s2_g8924_t1 or CRv4_Au5_s8_g14736_t1 or CRv4_Au5_s9_g15789_t1 | -
3PG_pi_thr: 3-Phospho-D-glycerate transport via triose phosphate translocator (from chloroplast) | 3-Phospho-D-glycerate [cytosol] + Phosphate [chloroplast] <=> 3-Phospho-D-glycerate [chloroplast] + Phosphate [cytosol] | several | - | CRv4_Au5_s14_g5515_t1 or CRv4_Au5_s15_g5921_t1 or CRv4_Au5_s2_g8924_t1 or CRv4_Au5_s8_g14736_t1 or CRv4_Au5_s9_g15789_t1 | -
G6PB_pi_th: Beta-glucose 6-phosphate:pi antiporter, chloroplast | Beta D glucose 6 phosphate [cytosol] + Phosphate [chloroplast] <=> Beta D glucose 6 phosphate [chloroplast] + Phosphate [cytosol] | several | - | CRv4_Au5_s14_g5515_t1 or CRv4_Au5_s15_g5921_t1 or CRv4_Au5_s2_g8924_t1 or CRv4_Au5_s8_g14736_t1 or CRv4_Au5_s9_g15789_t1 | -
4ABUTth: 4-aminobutanoate transport via diffusion, chloroplast | 4-Aminobutanoate [cytosol] <=> 4-Aminobutanoate [chloroplast] | several | - | - | -
4ABUTthi: Gamma-aminobutyric acid permease, chloroplast | 4-Aminobutanoate [cytosol] + H+ [cytosol] => 4-Aminobutanoate [chloroplast] + H+ [chloroplast] | several | - | CRv4_Au5_s4_g11803_t1 | -
5MTAth: 5-Methylthioadenosine transport via diffusion, chloroplast | 5-Methylthioadenosine [cytosol] <=> 5-Methylthioadenosine [chloroplast] | several | - | - | -
GALth: Galactose:H+ symporter, chloroplast | D-Galactose [cytosol] + H+ [cytosol] <=> D-Galactose [chloroplast] + H+ [chloroplast] | several | - | CRv4_Au5_s3_g11276_t1 | -
6PGLthr: 6-phospho-D-glucono-1,5-lactone transport via diffusion, chloroplast | 6-phospho-D-glucono-1,5-lactone [cytosol] <=> 6-phospho-D-glucono-1,5-lactone [chloroplast] | several | - | - | -
ACCOAth: Acetyl-CoA:CoA antiporter, chloroplast | Acetyl-CoA [cytosol] + CoA [chloroplast] <=> Acetyl-CoA [chloroplast] + CoA [cytosol] | several | - | CRv4_Au5_s7_g14228_t1 | -
GLNth: Vacuolar amino acid transporter (gln-L), chloroplast | L-Glutamine [cytosol] + H+ [cytosol] <=> L-Glutamine [chloroplast] + H+ [chloroplast] | several | - | CRv4_Au5_s13_g4507_t1 | -
ACSERthi: Efflux pump for O-acetylserine, chloroplast | O-Acetyl-L-serine [chloroplast] => O-Acetyl-L-serine [cytosol] | several | - | CRv4_Au5_s12_g3233_t1 | -
NA1Hth: Na+/H+ antiporter, chloroplast | H+ [chloroplast] + Sodium [cytosol] <=> H+ [cytosol] + Sodium [chloroplast] | several | - | CRv4_Au5_s16_g6479_t1 or CRv4_Au5_s2_g9429_t1 | -
ACth: Acetate transport, chloroplast | Acetate [cytosol] <=> Acetate [chloroplast] | several | - | - | -
GLU4ABUTthi: Glutamate:gamma-aminobutyrate antiporter, chloroplast irreversible | 4-Aminobutanoate [cytosol] + L-Glutamate [chloroplast] => 4-Aminobutanoate [chloroplast] + L-Glutamate [cytosol] | several | - | CRv4_Au5_s6_g13244_t1 | -
AIRth: AIR transport, chloroplast | 5-amino-1-(5-phospho-D-ribosyl)imidazole [cytosol] <=> 5-amino-1-(5-phospho-D-ribosyl)imidazole [chloroplast] + H+ [chloroplast] | several | - | - | -
AKG_na_th: 2-oxoglutarate transport to chloroplast by sodium-ion symport | 2-Oxoglutarate [cytosol] + Sodium [cytosol] <=> 2-Oxoglutarate [chloroplast] + Sodium [chloroplast] | several | - | - | -
AKGMALth: AKG/malate antiport | 2-Oxoglutarate [cytosol] + L-Malate [chloroplast] <=> 2-Oxoglutarate [chloroplast] + L-Malate [cytosol] | several | - | CRv4_Au5_s17_g7311_t1 | -
MAL_na_th: L-malate transport to chloroplast by sodium-ion symport | L-Malate [cytosol] + Sodium [cytosol] <=> L-Malate [chloroplast] + Sodium [chloroplast] | several | - | - | -
MALOAAth: Malate/oxaloacetate shuttle, chloroplast | L-Malate [chloroplast] + Oxaloacetate [cytosol] => L-Malate [cytosol] + Oxaloacetate [chloroplast] | several | - | - | -
MALGLUth: Malate/glutamate antiport | L-Glutamate [chloroplast] + L-Malate [cytosol] => L-Glutamate [cytosol] + L-Malate [chloroplast] | several | - | CRv4_Au5_s17_g7309_t1 or CRv4_Au5_s17_g7310_t1 or CRv4_Au5_s17_g7311_t1 or CRv4_Au5_s6_g12607_t1 | -
ALABth: Beta-alanine transport, chloroplast | Beta-Alanine [cytosol] <=> Beta-Alanine [chloroplast] | several | - | - | -
AMETAMth: S-Adenosylmethioninamine transport via diffusion, chloroplast | S-Adenosylmethioninamine [cytosol] <=> S-Adenosylmethioninamine [chloroplast] | several | - | - | -
AMETt2h: S-Adenosyl-L-methionine reversible transport, chloroplast | S-Adenosyl-L-homocysteine [cytosol] + S-Adenosyl-L-methionine [chloroplast] <=> S-Adenosyl-L-homocysteine [chloroplast] + S-Adenosyl-L-methionine [cytosol] | several | - | CRv4_Au5_s6_g13125_t1 | -
NA1th: Voltage-sensitive Na+ channel, chloroplast | Sodium [cytosol] <=> Sodium [chloroplast] | several | - | CRv4_Au5_s16_g6362_t1 | -
NADHth: Nadh transport, chloroplast | NADH [cytosol] <=> NADH [chloroplast] | several | - | - | -
NADPHth: NADPH transport | NADPH [chloroplast] => NADPH [cytosol] | several | - | - | -
NADPth: NADP transport  by free diffusion, chloroplast | NADP+ [cytosol] <=> NADP+ [chloroplast] | several | - | - | -
NADth: Nad transport, chloroplast | NAD+ [cytosol] => NAD+ [chloroplast] | several | - | - | -
NH4th: Ammonia transport, chloroplast | H+ [cytosol] + Ammonium [cytosol] <=> H+ [chloroplast] + Ammonium [chloroplast] | several | - | - | -
NO2th: Nitrite transport, chloroplast | Nitrite [cytosol] <=> Nitrite [chloroplast] | several | - | CRv4_Au5_s2_g9015_t2 or CRv4_Au5_s9_g15392_t1 or CRv4_Au5_s9_g15690_t1 | -
AMPth: AMP transport, chloroplast | AMP [cytosol] <=> AMP [chloroplast] | several | - | - | -
ASPNA1th: Aspartate:Na+ symporter, chloroplast | L-Aspartate [cytosol] + Sodium [cytosol] <=> L-Aspartate [chloroplast] + Sodium [chloroplast] | several | - | CRv4_Au5_s10_g767_t1 | -
ASPth: Amino acid transporter (asp-L), chloroplast | L-Aspartate [cytosol] + H+ [cytosol] <=> L-Aspartate [chloroplast] + H+ [chloroplast] | several | - | CRv4_Au5_s6_g12686_t1 | -
ASPSAth: Aspartate semialdehyde transport, chloroplast | L-Aspartate 4-semialdehyde [cytosol] <=> L-Aspartate 4-semialdehyde [chloroplast] | several | - | - | -
O2thr: O2 transport (diffusion), chloroplast | O2 [cytosol] <=> O2 [chloroplast] | several | - | - | -
GLUNA1th: Glutamate:Na+ symporter, chloroplast | L-Glutamate [chloroplast] + Sodium [chloroplast] => L-Glutamate [cytosol] + Sodium [cytosol] | several | - | CRv4_Au5_s10_g767_t1 | -
PAPSPAPthr: PAPS:PAP antiporter, chloroplast | Adenosine 3',5'-bisphosphate [cytosol] + 3'-Phosphoadenylyl sulfate [chloroplast] <=> Adenosine 3',5'-bisphosphate [chloroplast] + 3'-Phosphoadenylyl sulfate [cytosol] | several | - | CRv4_Au5_s6_g12600_t1 | -
ATP_3h_th: ADP/ATP transporter, chloroplast | ADP [cytosol] + ATP [chloroplast] + 3 H+ [cytosol] => ADP [chloroplast] + ATP [cytosol] + 3 H+ [chloroplast] | several | - | CRv4_Au5_s17_g7006_t1 or CRv4_Au5_s41_g11876_t1 | -
PEPPIth: Phosphoenolpyruvate:Pi antiporter, chloroplast | Phosphoenolpyruvate [cytosol] + Phosphate [chloroplast] => Phosphoenolpyruvate [chloroplast] + Phosphate [cytosol] | several | - | CRv4_Au5_s2_g8924_t1 or CRv4_Au5_s3_g10394_t1 or CRv4_Au5_s6_g12674_t1 or CRv4_Au5_s8_g15049_t1 or CRv4_Au5_s8_g15107_t1 | -
GLUth: Amino acid transporter (glu-L), chloroplast | L-Glutamate [chloroplast] + H+ [chloroplast] => L-Glutamate [cytosol] + H+ [cytosol] | several | - | CRv4_Au5_s6_g12686_t1 | -
PHEMEth: Protoheme transport (chloroplast) | Protoheme C34H30FeN4O4 [chloroplast] <=> Protoheme C34H30FeN4O4 [cytosol] | several | - | - | -
PHEth: Phenylalanine transport, chloroplast | L-Phenylalanine [cytosol] <=> L-Phenylalanine [chloroplast] | several | - | - | -
GLYC3Pth: Glycerol 3-phosphate transport (chloroplast) | Glycerol 3-phosphate [chloroplast] => Glycerol 3-phosphate [cytosol] | several | - | CRv4_Au5_s12_g3133_t1 | -
PINA1th: Pi:Na+ symporter, chloroplast | Sodium [chloroplast] + Phosphate [chloroplast] => Sodium [cytosol] + Phosphate [cytosol] | several | - | CRv4_Au5_s12_g2868_t1 or CRv4_Au5_s12_g2906_t1 or CRv4_Au5_s2_g9693_t1 or CRv4_Au5_s2_g9695_t1 | -
GLYCLTth: Glycolate transport, chloroplast | Glycolate [cytosol] <=> Glycolate [chloroplast] | several | - | - | -
PMTCOAth: Palmitoyl-CoA transport (chloroplast) | Palmitoyl-CoA (n-C16:0CoA) [cytosol] <=> Palmitoyl-CoA (n-C16:0CoA) [chloroplast] | several | - | - | -
PPAth: Propanoate transport, chloroplast | Propionate (n-C3:0) [cytosol] <=> Propionate (n-C3:0) [chloroplast] | several | - | - | -
GLYCth: Glycerol:H+ symporter, chloroplast | Glycerol [cytosol] + H+ [cytosol] <=> Glycerol [chloroplast] + H+ [chloroplast] | several | - | CRv4_Au5_s14_g5402_t1 | -
PPCOAth: Propanoyl-CoA transport, chloroplast | Propanoyl-CoA [cytosol] <=> Propanoyl-CoA [chloroplast] | several | - | - | -
PPHNth: Prephenate transport, chloroplast | Prephenate [cytosol] <=> Prephenate [chloroplast] | several | - | - | -
PPIth: PPI chloroplast transport | H+ [chloroplast] + Diphosphate [chloroplast] => Diphosphate [cytosol] | several | - | - | -
PTRCthr: Putrecine:proton antiporter (reversible), chloroplast | H+ [chloroplast] + Putrescine [cytosol] <=> H+ [cytosol] + Putrescine [chloroplast] | several | - | CRv4_Au5_s11_g2503_t1 | -
PYRth: Pyruvate transport by free diffusion, chloroplast | Pyruvate [cytosol] <=> Pyruvate [chloroplast] | several | - | - | -
GLYNA1th: Neutral amino acid transporter (gly), chloroplast | Glycine [cytosol] + Sodium [cytosol] <=> Glycine [chloroplast] + Sodium [chloroplast] | several | - | CRv4_Au5_s2_g9042_t1 | -
GLYth: Amino acid transporter (gly), chloroplast | Glycine [cytosol] + H+ [cytosol] <=> Glycine [chloroplast] + H+ [chloroplast] | several | - | CRv4_Au5_s1_g1788_t1 or CRv4_Au5_s7_g14019_t1 | -
R5Pth: Ribose 5-phosphate exchange, chloroplast | Alpha-D-Ribose 5-phosphate [cytosol] <=> Alpha-D-Ribose 5-phosphate [chloroplast] | several | - | - | -
RIBFLVth: Riboflavin transport, chloroplast | Riboflavin C17H20N4O6 [cytosol] <=> Riboflavin C17H20N4O6 [chloroplast] | several | - | - | -
SERNA1th: Neutral amino acid transporter (ser-L), chloroplast | Sodium [cytosol] + L-Serine [cytosol] <=> Sodium [chloroplast] + L-Serine [chloroplast] | several | - | CRv4_Au5_s2_g9042_t1 | -
SERth: Amino acid transporter (ser-L), chloroplast | H+ [cytosol] + L-Serine [cytosol] <=> H+ [chloroplast] + L-Serine [chloroplast] | several | - | CRv4_Au5_s1_g1788_t1 or CRv4_Au5_s7_g14019_t1 | -
SO3t_1: Sulfite tranport, chloroplast | Sulfite [cytosol] <=> Sulfite [chloroplast] | several | - | - | -
GRDPth: Geranyl pyrophosphate transport | Geranyl diphosphate [chloroplast] <=> Geranyl diphosphate [cytosol] | several | - | - | -
SQDG18111Z160th: Sulfolipid transport (18:1(11Z)/16:0) | Sulfoquinovosyldiacylglycerol (1-(11Z)-octadecenoyl,2-hexadecanoyl, 18:1(11Z)/16:0) [chloroplast] <=> Sulfoquinovosyldiacylglycerol (1-(11Z)-octadecenoyl,2-hexadecanoyl, 18:1(11Z)/16:0) [cytosol] | several | - | - | -
SQDG1819Z160th: Sulfolipid transport (18:1(9Z)/16:0) | Sulfoquinovosyldiacylglycerol (1-(9Z)-octadecenoyl,2-hexadecanoyl, 18:1(9Z)/16:0) [chloroplast] <=> Sulfoquinovosyldiacylglycerol (1-(9Z)-octadecenoyl,2-hexadecanoyl, 18:1(9Z)/16:0) [cytosol] | several | - | - | -
SUCFUMthr: Succinate-fumarate antiport, chloroplast | Fumarate [chloroplast] + Succinate [cytosol] <=> Fumarate [cytosol] + Succinate [chloroplast] | several | - | - | -
H2Oth: H2O transport, chloroplast | H2O [cytosol] <=> H2O [chloroplast] | several | - | CRv4_Au5_s12_g4049_t1 or CRv4_Au5_s17_g7269_t1 | -
THRNA1th: Neutral amino acid transporter (thr-L), chloroplast | Sodium [cytosol] + L-Threonine [cytosol] <=> Sodium [chloroplast] + L-Threonine [chloroplast] | several | - | CRv4_Au5_s2_g9042_t1 | -
THRth: Amino acid transporter (thr-L), chloroplast | H+ [cytosol] + L-Threonine [cytosol] <=> H+ [chloroplast] + L-Threonine [chloroplast] | several | - | CRv4_Au5_s1_g1788_t1 or CRv4_Au5_s7_g14019_t1 | -
H2th: Hydrogen transport, chloroplast | Hydrogen [cytosol] <=> Hydrogen [chloroplast] | several | - | - | -
TRPth: Tryptophan permease, chloroplast | H+ [cytosol] + L-Tryptophan [cytosol] <=> H+ [chloroplast] + L-Tryptophan [chloroplast] | several | - | CRv4_Au5_s13_g4507_t1 | -
TSULth: Thiosulfate porter, chloroplast | ATP [cytosol] + H2O [cytosol] + Thiosulfate [cytosol] => ADP [cytosol] + H+ [cytosol] + Phosphate [cytosol] + Thiosulfate [chloroplast] | several | 3.6.3.25 | (CRv4_Au5_s6_g12536_t1 and CRv4_Au5_s7_g14404_t1) or (CRv4_Au5_s6_g12536_t1 and CRv4_Au5_s6_g12873_t1) | -
TYRth: Tyrosine permease, chloroplast | H+ [cytosol] + L-Tyrosine [cytosol] <=> H+ [chloroplast] + L-Tyrosine [chloroplast] | several | - | CRv4_Au5_s13_g4507_t1 | -
HCO3_h_thi: Hco3 transport, chloroplast | H+ [cytosol] + Bicarbonate [cytosol] => H+ [chloroplast] + Bicarbonate [chloroplast] | several | - | - | -
UDPGth: UDP-glucose antiporter, chloroplast | UDP [chloroplast] + UDPglucose [cytosol] <=> UDP [cytosol] + UDPglucose [chloroplast] | several | - | CRv4_Au5_s1_g1611_t1 | -
HCYSth: Homocysteine transport, chloropalst | L-Homocysteine [cytosol] <=> L-Homocysteine [chloroplast] | several | - | - | -
UDPth: UDP transport via diffusion, chloroplast | UDP [cytosol] <=> H+ [chloroplast] + UDP [chloroplast] | several | - | - | -
VALth: Amino acid transporter (val-L), chloroplast | H+ [cytosol] + L-Valine [cytosol] <=> H+ [chloroplast] + L-Valine [chloroplast] | several | - | CRv4_Au5_s1_g1788_t1 or CRv4_Au5_s7_g14019_t1 | -
HGENTISth: Homogentisate transport | Homogentisate [cytosol] <=> Homogentisate [chloroplast] | several | - | - | -
HISth: Amino acid transporter (his-L), chloroplast | H+ [cytosol] + L-Histidine [cytosol] <=> H+ [chloroplast] + L-Histidine [chloroplast] | several | - | CRv4_Au5_s1_g1788_t1 or CRv4_Au5_s7_g14019_t1 | -
ILEth: Vacuolar amino acid transporter (ile-L), chloroplast | H+ [cytosol] + L-Isoleucine [cytosol] <=> H+ [chloroplast] + L-Isoleucine [chloroplast] | several | - | CRv4_Au5_s13_g4507_t1 | -
IMPth: IMP transport, chloroplast | IMP [cytosol] <=> IMP [chloroplast] | several | - | - | -
IPDPth: Isopentenyl-diphosphate transport | Isopentenyl diphosphate [chloroplast] <=> Isopentenyl diphosphate [cytosol] | several | - | - | -
LEUth: Vacuolar amino acid transporter (leu-L), chloroplast | H+ [cytosol] + L-Leucine [cytosol] <=> H+ [chloroplast] + L-Leucine [chloroplast] | several | - | CRv4_Au5_s13_g4507_t1 | -
LNLCth: Linoleic acid transport, chloroplast | Linoleic acid (all cis C18:2) n-6 [cytosol] <=> Linoleic acid (all cis C18:2) n-6 [chloroplast] | several | - | CRv4_Au5_s16_g6221_t1 | -
MANth: Mannose transport, chloroplast | D-Mannose [cytosol] <=> D-Mannose [chloroplast] | several | - | - | -
METHFth: 5,10-Methenyltetrahydrofolate uptake carrier, chloroplast | H+ [cytosol] + 5,10-Methenyltetrahydrofolate [cytosol] <=> H+ [chloroplast] + 5,10-Methenyltetrahydrofolate [chloroplast] | several | - | CRv4_Au5_s6_g13617_t1 or CRv4_Au5_s14_g5379_t1 | -
MG2th: Divalent cation (Mg2+) transport system, chloroplast | Magnesium [cytosol] <=> Magnesium [chloroplast] | several | - | CRv4_Au5_s13_g4356_t1 | -
NA1ATPaseh: Na+-translocating F-type ATPase, chloroplast | ATP [chloroplast] + H2O [chloroplast] + Sodium [chloroplast] => ADP [chloroplast] + H+ [chloroplast] + Sodium [cytosol] + Phosphate [chloroplast] | several | 3.6.3.15, 3.6.3.7 | CRv4_Au5_s18_g8048_t1 | -
UDPGALth: UDP-galactose:UMP antiporter, chloroplast | UDPgalactose [cytosol] + UMP [chloroplast] <=> UDPgalactose [chloroplast] + UMP [cytosol] | several | - | CRv4_Au5_s1_g1611_t1 | -
UMPth: UMP transport via diffusion, chloroplast | UMP [cytosol] <=> H+ [chloroplast] + UMP [chloroplast] | several | - | - | -

Genes: CRv4_Au5_s14_g5515_t1, CRv4_Au5_s15_g5921_t1, CRv4_Au5_s2_g8924_t1, CRv4_Au5_s8_g14736_t1, CRv4_Au5_s9_g15789_t1, CRv4_Au5_s7_g14534_t1, CRv4_Au5_s7_g14533_t1, CRv4_Au5_s23_g9861_t1, CRv4_Au5_s12_g3671_t1, CRv4_Au5_s6_g13383_t1, CRv4_Au5_s12_g3889_t1, CRv4_Au5_s6_g13574_t1, CRv4_Au5_s9_g15694_t1, CRv4_Au5_s4_g11803_t1, CRv4_Au5_s3_g11276_t1, CRv4_Au5_s7_g14228_t1, CRv4_Au5_s13_g4507_t1, CRv4_Au5_s12_g3233_t1, CRv4_Au5_s16_g6479_t1, CRv4_Au5_s2_g9429_t1, CRv4_Au5_s6_g13244_t1, CRv4_Au5_s17_g7311_t1, CRv4_Au5_s6_g13125_t1, CRv4_Au5_s16_g6362_t1, CRv4_Au5_s2_g9015_t2, CRv4_Au5_s9_g15392_t1, CRv4_Au5_s9_g15690_t1, CRv4_Au5_s10_g767_t1, CRv4_Au5_s6_g12600_t1, CRv4_Au5_s6_g12686_t1, CRv4_Au5_s17_g7006_t1, CRv4_Au5_s41_g11876_t1, CRv4_Au5_s3_g10394_t1, CRv4_Au5_s6_g12674_t1, CRv4_Au5_s8_g15049_t1, CRv4_Au5_s8_g15107_t1, CRv4_Au5_s12_g3133_t1, CRv4_Au5_s12_g2868_t1, CRv4_Au5_s12_g2906_t1, CRv4_Au5_s2_g9693_t1, CRv4_Au5_s2_g9695_t1, CRv4_Au5_s14_g5402_t1, CRv4_Au5_s11_g2503_t1, CRv4_Au5_s2_g9042_t1, CRv4_Au5_s1_g1788_t1, CRv4_Au5_s7_g14019_t1, CRv4_Au5_s12_g4049_t1, CRv4_Au5_s17_g7269_t1, CRv4_Au5_s6_g12536_t1, CRv4_Au5_s7_g14404_t1, CRv4_Au5_s6_g12873_t1, CRv4_Au5_s1_g1611_t1, CRv4_Au5_s16_g6221_t1, CRv4_Au5_s17_g7309_t1, CRv4_Au5_s17_g7310_t1, CRv4_Au5_s6_g12607_t1, CRv4_Au5_s6_g13617_t1, CRv4_Au5_s14_g5379_t1, CRv4_Au5_s13_g4356_t1, CRv4_Au5_s18_g8048_t1